A KEGG ortholog group

## Reactions catalysed
RX + Glutathione <=> Halide + R-S-Glutathione (R03522)

## Pathways
Glutathione metabolism (map00480)
Peroxisome - yeast (map04149)

Name of this ortholog: glutathione dehydrogenase/transferase
KEGG ortholog K29001
Symbol: GTO
EC: 1.8.5.1, 2.5.1.18
